Organism: Homo sapiens
Source: miRTarBase
Content: experimentally tested microRNA to target interactions; genes are those of the organism named

Weak evidence from HITS-CLIP, PMID 19536157 (11):
RBM41 VPS13A LINC00598 SCOC TMEM44 SPOPL HELLS EIF5A2 LCOR DPY19L4 RPL37

Weak evidence from HITS-CLIP, PMID 23313552 (8):
- LMNB1 (lamin B1)
- SPIN4 (spindlin family member 4)
- SPPL2A (signal peptide peptidase like 2A)
- STX6 (syntaxin 6)
- TMEM127 (transmembrane protein 127)
- WDR59 (WD repeat domain 59)
- YAP1 (Yes1 associated transcriptional regulator)
- ZFHX3 (zinc finger homeobox 3)

Weak evidence from HITS-CLIP, PMID 23824327 (33):
ATP5MC3, CCSER2, NOS1AP, KIAA1549L, HIP1, PLPP3, LSM8, TOR1AIP2, ANKRD42, VMP1, ESS2, HYPK, THG1L, SLC35E4, SERPINA3, ZFP14, POLR3A, ITGBL1, TRAPPC13, DHTKD1, KBTBD11, RSF1, PPM1L, ABCB11, SACK1F,
GLIS3, CTNNBL1, TENM3, GJD3, CBX6, ACAP2, AZI2, RASGRP3

Weak evidence from HITS-CLIP, PMID 27418678 (2):
DDX46, CDC42EP3

Weak evidence from PAR-CLIP, HITS-CLIP, PMID 21572407 (1):
- VAV3 (vav guanine nucleotide exchange factor 3)

Weak evidence from PAR-CLIP, PMID 20371350 (4):
REST, VPS53, ZBTB25, RPL7L1

Weak evidence from PAR-CLIP, PMID 21572407 (6):
ASH1L, KLHL15, RCAN2, STXBP2, ZBTB18, ZNF805

Weak evidence from PAR-CLIP, PMID 22012620 (6):
CYTIP, LRPAP1, SEMA4F, TGIF2LX, TIGD2, TRPV2

Weak evidence from PAR-CLIP, PMID 22100165 (3):
- ARID1B (AT-rich interaction domain 1B)
- ONECUT1 (one cut homeobox 1)
- RAB11FIP2 (RAB11 family interacting protein 2)

Weak evidence from PAR-CLIP, PMID 22291592 (1):
PHF12

Weak evidence from PAR-CLIP, PMID 23446348 (4):
- IRF2BP2 (interferon regulatory factor 2 binding protein 2)
- MBNL1 (muscleblind like splicing regulator 1)
- RBM23 (RNA binding motif protein 23)
- SHOC2 (SHOC2 leucine rich repeat scaffold protein)

Weak evidence from PAR-CLIP, PMID 23592263 (5):
NIN NUFIP2 RNF217 STAT3 TTC8

Weak evidence from PAR-CLIP, PMID 24398324 (3):
BNIP2, RPS6KB1, TNRC6A

Weak evidence from PAR-CLIP, PMID 26701625 (2):
SBK1 MT1E

Weak evidence from PAR-CLIP, PMID 27292025 (2):
CRK RPL13A

microRNA: hsa-miR-138-2-3p
